Dramatic transcriptomic differences in Macaca mulatta and Macaca fascicularis with Plasmodium knowlesi infections
Dramatic transcriptomic differences in Macaca mulatta and Macaca fascicularis with Plasmodium knowlesi infections. Anuj Gupta, et al. Sci Rep. 2021;11:19519. PMC8484567, F6

Transcription factors and associated genes of signaling pathways during the immune response. The TFs and genes shown are associated with differences in DEGs between early and late responses to infection. DEGs and their magnitudes are shown on the right for TP3, TP4, and TP5, with columns for each of Mm and Mf. Red dots signify up-regulation and blue dots down-regulation. In addition to DEGs at TP4 and TP5, the RIG1/MDA5-mediated PRR signaling pathway is included, as it is significantly different at TP3. IRF7-regulated genes expressed by ISRE also show significant changes. Finally, NFκB signaling, mediated by REL and RELA, plays a crucial role in controlling inflammation, and the ongoing strongly differential expression of the corresponding genes (ISRE- and GAS-regulated) at TP5 in Mm suggests a prolonged inflammatory response.

Text mining of the figure suggests these Homo sapiens genes: IRF3, CXCL9, IL18, CD40, MAVS, IRF7, CXCL10, IFIT3, ISG15, ISG20, OASL, MX1, USP18, TLR4, TRAF2, IFNG, IL10, IKBKB, TRAF3, BST2, STAT2, SOCS1, IRF9, DTX3L, AIM2, JAK2, IRF8, SOCS3, ICAM1, IRF1, TYK2, CXCL1, ERFE
